Relations of Homo sapiens ERBB2 in NCI Pathway Interaction Database, through Pathway Commons
The pairs below are inferred automatically from reactions and complexes. Any citations are for those, not for the pair itself.

ERBB2 catalyses a step that precedes the step catalysed by SLC24A1 [PMID 1313429, 1708307, 3919143, 7683662, 7750573, 8125934 and 34 more]; SLC24A2 [PMID 1313429, 1708307, 3919143, 7683662, 7750573, 8125934 and 34 more].